Pathway: chorismate biosynthesis
Organism: Acidithiobacillus ferrooxidans (strain ATCC 53993 / BNL-5-31) (Leptospirillum ferrooxidans (ATCC 53993))

Class: Metabolic intermediate biosynthesis

Sub-pathway: chorismate from D-erythrose 4-phosphate and phosphoenolpyruvate
Step 2 of 7: 3-dehydroquinate synthase, gene aroB (Lferr_0881), UniProt B5EP40, EC 4.2.3.4
  7-phospho-2-dehydro-3-deoxy-D-arabino-heptonate = 3-dehydroquinate + phosphate [RHEA:21968]
  Cofactors: Co(2+), Zn(2+), NAD(+)
  Location: Cytoplasm
  Function: Catalyzes the conversion of 3-deoxy-D-arabino-heptulosonate 7-phosphate (DAHP) to dehydroquinate (DHQ).
  Evidence for the pathway: by sequence model
Step 6 of 7: 3-phosphoshikimate 1-carboxyvinyltransferase, gene aroA (Lferr_1023), UniProt B5EQ20, EC 2.5.1.19
  3-phosphoshikimate + phosphoenolpyruvate => 5-O-(1-carboxyvinyl)-3-phosphoshikimate + phosphate [RHEA:21256]
  Location: Cytoplasm
  Function: Catalyzes the transfer of the enolpyruvyl moiety of phosphoenolpyruvate (PEP) to the 5-hydroxyl of shikimate-3-phosphate (S3P) to produce enolpyruvyl shikimate-3-phosphate and inorganic phosphate.
  Evidence for the pathway: by sequence model
Step 7 of 7: Chorismate synthase, gene aroC (Lferr_1640), UniProt B5EJT1, EC 4.2.3.5
  5-O-(1-carboxyvinyl)-3-phosphoshikimate = chorismate + phosphate [RHEA:21020]
  Cofactors: FMNH2
  Function: Catalyzes the anti-1,4-elimination of the C-3 phosphate and the C-6 proR hydrogen from 5-enolpyruvylshikimate-3-phosphate (EPSP) to yield chorismate, which is the branch point compound that serves as the starting substrate for the three terminal pathways of aromatic amino acid biosynthesis. This reaction introduces a second double bond into the aromatic ring system.
  Evidence for the pathway: by sequence model
